# Indole-3-acetaldehyde:NAD+ oxidoreductase
KEGG reaction R02678

Equation
Indole-3-acetaldehyde + NAD+ + H2O <=> Indole-3-acetate + NADH + H+

Compounds
* H2O (C00001, H2O)
* NAD+ (C00003, C21H28N7O14P2)
* NADH (C00004, C21H29N7O14P2)
* H+ (C00080, H)
* Indole-3-acetaldehyde (C00637, C10H9NO)
* Indole-3-acetate (C00954, C10H9NO2)

Substrate-product pairs
* NAD+ / NADH (RC00001)
* Indole-3-acetaldehyde / Indole-3-acetate (RC00080)

Pathways
* Tryptophan metabolism (map00380)
* Metabolic pathways (map01100)

Enzymes
* aldehyde dehydrogenase (NAD+) (EC 1.2.1.3)

Orthologs
* aldehyde dehydrogenase (NAD+) (ALDH, K00128): human ALDH2, ALDH1B1, ALDH3A2; budding yeast ALD5, HFD1, ALD3, ALD2, ALD4, ALD6; Arabidopsis ALDH2B7, ALDH3H1, ALDH2B4, ALDH22A1, ALDH3I1, ALDH3F1
* aldehyde dehydrogenase family 9 member A1 (ALDH9A1, K00149): human ALDH9A1
* aldehyde dehydrogenase family 7 member A1 (ALDH7A1, K14085): human ALDH7A1; Arabidopsis ALDH7B4

Cross-references
* RHEA: 30870
